O1a-O2a:*-C1z:C1c-C1c
KEGG reaction class RC00265 (atom-type changes at the reaction centre, the different atoms and the matched atoms)

## Substrate-product pairs
  alpha-N-Acetylneuraminyl-2,3-beta-D-galactosyl-R / alpha-N-Acetylneuraminyl-2,8-alpha-N-acetylneuraminyl-2,3-beta-D-galactosyl-R
  GM3 / GD3
  N-Acetyl-D-galactosaminyl-(N-acetylneuraminyl)-D-galactosyl-D-glucosylceramide / GD2
  D-Galactosyl-N-acetyl-D-galactosaminyl-(N-acetylneuraminyl)-D-galactosyl-D-glucosylceramide / GD1b
  N-Acetylneuraminyl-D-galactosyl-N-acetyl-D-galactosaminyl-(N-acetylneuraminyl)-D-galactosyl-D-glucosylceramide / GT1a
  N-Acetylneuraminyl-D-galactosyl-N-acetyl-D-galactosaminyl-(N-acetylneuraminyl)-D-galactosyl-D-glucosylceramide / GT1b
  GT1a / GQ1
  GQ1 / GT1b

## Reactions
  CMP-N-acetylneuraminate + alpha-N-Acetylneuraminyl-2,3-beta-D-galactosyl-R <=> CMP + alpha-N-Acetylneuraminyl-2,8-alpha-N-acetylneuraminyl-2,3-beta-D-galactosyl-R (R04564)
  CMP-N-acetylneuraminate + GM3 <=> CMP + GD3 (R04583)
  CMP-N-acetylneuraminate + N-Acetyl-D-galactosaminyl-(N-acetylneuraminyl)-D-galactosyl-D-glucosylceramide <=> CMP + GD2 (R04632)
  CMP-N-acetylneuraminate + D-Galactosyl-N-acetyl-D-galactosaminyl-(N-acetylneuraminyl)-D-galactosyl-D-glucosylceramide <=> CMP + GD1b (R04649)
  CMP-N-acetylneuraminate + N-Acetylneuraminyl-D-galactosyl-N-acetyl-D-galactosaminyl-(N-acetylneuraminyl)-D-galactosyl-D-glucosylceramide <=> CMP + GT1a (R04660)
  CMP-N-acetylneuraminate + N-Acetylneuraminyl-D-galactosyl-N-acetyl-D-galactosaminyl-(N-acetylneuraminyl)-D-galactosyl-D-glucosylceramide <=> CMP + GT1b (R04661)
  CMP-N-acetylneuraminate + GT1a <=> CMP + GQ1 (R05113)
  CMP-N-acetylneuraminate + GT1b <=> CMP + GQ1 (R05114)
  GT1b + N-Acetylneuraminate <=> GQ1 + H2O (R05115)
